The Twin Arginine Targeting (Tat) Family (TC 2.A.64)
====================================================

Transporter Classification Database family. Class 2: Electrochemical Potential-driven Transporters; subclass 2.A: Porters (uniporters, symporters, antiporters). 18 transport systems.

2.A.64.1.1  TatABCE translocase. Early contacts between substrate proteins and TatA have been demonstrated (Fröbel et al., 2011). TatC helix 5 and the TatB transmembrane helix interact (Kneuper et al., 2012). TatC functions as an obligate oligomer (Cleon et al. 2015). TatA is the most abundant component of the complex and facilitates assembly of this complex.It exhibits a uniform distribution throughout the inner membrane, but forms linear clusters upon increased expression of TatBC (Smith et al. 2017). TatA and TatB both have the capacity to bind at two TatC sites, one in TMS5 and one in TMS6 (Habersetzer et al. 2017). However in vivo this is regulated according to the activation state of the complex. In the resting-state system, TatB binds the polar cluster site in TMS 5 with TatA occupying the site in TMS 6. However, when the system is activated by overproduction of a substrate, TatA and TatB switch binding sites. Habersetzer et al. 2017 proposed that this substrate-triggered positional exchange is a key step in the assembly of an active Tat translocase. A highly conserved glutamate residue in the transmembrane region of E. coli TatC, which, when modified by DCCD, interferes with the deep insertion of a Tat signal peptide into the TatBC receptor complex (Blümmel et al. 2017). Different from TatA but rather like TatB, TatE contacts a Tat signal peptide independently of the proton-motive force and restricts the premature processing of a Tat signal peptide (Eimer et al. 2018). Furthermore, TatE embarks at the transmembrane helix five of TatC where it becomes so closely spaced to TatB that both proteins can be covalently linked by a zero-space cross-linker. This suggests that in addition to TatB and TatC, TatE is a component of the Tat substrate receptor complex. A bioinformatic analysis revealed a relatively broad distribution of tatE genes in bacterial phyla and highlights unique protein sequence features of TatE orthologs (Eimer et al. 2018). A TatA/TatB binding site on the TatC component of the E. coli Tat tanslocase has been identified (Severi et al. 2023).
Example: TatABCE of E. coli [Proteobacteria (also present in archaea and eukaryotic organelles)]
Proteins: tatE (P0A843) - Sec-independent protein translocase protein TatE - Escherichia coli (strain K12); tatC (P69423) - Sec-independent protein translocase protein TatC - Escherichia coli (strain K12); tatB (P69425) - Sec-independent protein translocase protein TatB - Escherichia coli (strain K12); tatA (P69428) - Sec-independent protein translocase protein TatA - Escherichia coli (strain K12)
Structures: 2LZR, 2LZS, 2MN6, 2MN7
PMIDs: 9649434, 9546395, 1379743, 9278503, 16738553, 11279240, 10652088, 11422364, 12427031, 15663945, 15571732, 16027357, 10593889, 9660752, 11781311, 11952898, 11867724, 15919996, 1577793, 8905232
Pfam: PF02416, PF00902

2.A.64.1.2  Twin arginine targeting protein translocase, TatABC (Kimura et al. 2006).
Example: TatABC (MXAN_2960, MXAN5905-4) of Myxococcus xanthus. [Proteobacteria]
Proteins: Q1D854 - Sec-independent protein translocase protein TatA - Myxococcus; Q1CZY1 - Putative twin-arginine translocation protein TatB - Myxococcus; Q1CZY2 - Sec-independent protein translocase protein TatC - Myxococcus

2.A.64.1.3  TatABCE. The twin-arginine translocation (Tat) system transports large folded proteins containing a characteristic twin-arginine motif in their signal peptide across membranes. Together with TatB, TatC is part of a receptor directly interacting with Tat signal peptides (Eimer et al. 2015; Kuzniatsova et al. 2016; Cléon et al. 2015).
Example: TatABCE of Bdellovibrio bacteriovorus
Substrates: protein polypeptide chain
Proteins: tatC (Q6MGQ9) - Sec-independent protein translocase protein TatC - Bdellovibrio bacteriovorus (strain ATCC 15356 / DSM 50701 / NCIB 9529 / HD100) - 6 TMS - Cell inner membrane / Multi-pass membrane protein; BD_RS11745 (Q6MK41) - Sec-independent protein translocase protein TatA - Bdellovibrio bacteriovorus (strain ATCC 15356 / DSM 50701 / NCIB 9529 / HD100) - 1 TMS - Cell inner membrane / Single-pass membrane protein; BD_RS17685 (Q6MGQ8) - Putative sec-independent protein translocase protein - Bdellovibrio bacteriovorus (strain ATCC 15356 / DSM 50701 / NCIB 9529 / HD100) - 1 TMS; tatA (Q6ML26) - Sec-independent protein translocase protein TatA - Bdellovibrio bacteriovorus (strain ATCC 15356 / DSM 50701 / NCIMB 9529 / HD100) - 1 TMS - Cell inner membrane / Single-pass membrane protein

2.A.64.1.4  Mitochondrial twin arginine (TatA/TatC) protein translocase. This system has been shown to be active in E. coli (Petrů et al. 2018). Many mitochondria have lost the Tat system, while some retain only the TatC subunit. Only those that have both TatC and TatA seem to be active (Petrů et al. 2018).
Example: TatC/TatA of Andalucia godoyi (Jakobid flagellate) TatC, 253 aas; M4QCS0 TatA, 52 aas; M4Q9A7
Proteins: M4QCS0 - Sec-independent protein translocase component TatC - Andalucia godoyi (Flagellate) - 6 TMS; M4Q9A7 - Sec-independent protein translocase component tatA/E - Andalucia godoyi (Flagellate) - 1 TMS

2.A.64.1.5  TatABC, twin-arginine protein export system (Sec-independent protein translocase protein), where TatA has 100 aas with one N-terminal TMS, TatB has 247 aas with one N-terminal TMS, and TatC has 264 aas with 5 TMSs.
Example: Bacteria Pseudomonadota TatABC of Asaia bogorensis
Substrates: protein
Proteins: CDG40862.1 - Twin-arginine translocation protein TatA - Asaia bogorensis - 1 TMS; BAT19156.1 - Sec-independent protein translocase TatB - Asaia bogorensis NBRC 16594 - 1 TMS; GEL53513.1 - Sec-independent protein translocase protein TatC - Asaia bogorensis NBRC 16594 - 5 TMS

2.A.64.1.6  Twin arginine (TatA0 (90 aas, 1 TMS)/TatC (441 aas, 6 TMSs with a hydrophilic N-terminal domain) protein translocase (Dilks et al. 2005; Giménez et al. 2007; Szabo and Pohlschroder 2012; Ghosh et al. 2019).
Example: Archaea Euryarchaeota Twin arginine translocase, TatAC0 of Haloferax volcanii TatA0 (D4GVK4) TatC0 (D4GZD0)
Proteins: tatCo (D4GZD0) - Sec-independent protein translocase protein TatCo - Haloferax volcanii (strain ATCC 29605 / DSM 3757 / JCM 8879 / NBRC 14742 / NCIMB 2012 / VKM B-1768 / DS2) (Halobacterium volcanii) - 5 TMS; tatAo (D4GVK4) - Sec-independent protein translocase protein TatAo - Haloferax volcanii (strain ATCC 29605 / DSM 3757 / JCM 8879 / NBRC 14742 / NCIMB 2012 / VKM B-1768 / DS2) (Halobacterium volcanii) - 1 TMS - Cell membrane / Single-pass membrane protein

2.A.64.1.7  Twin Arginine (TatAt (91 aas and 1 TMS)/TatCt (718 aas and 14 TMSs) protein translocase (Dilks et al. 2005; Giménez et al. 2007; Szabo and Pohlschroder 2012; Ghosh et al. 2019). The Tat system exports almost the entire secretome in many haloarchaea including this one (Ghosh et al. 2019).
Example: Archaea Euryarchaeota Tat system, TatACt of Haloferax volcanii TatAt (91aas) (D4GWC8) TatCt (718aas; duplicated with 6 + 2 +6 = 14 putative TMSs) (D4GWC9)
Proteins: tatAt (D4GWC8) - Sec-independent protein translocase protein TatAt - Haloferax volcanii (strain ATCC 29605 / DSM 3757 / JCM 8879 / NBRC 14742 / NCIMB 2012 / VKM B-1768 / DS2) (Halobacterium volcanii) - 1 TMS; tatCt (D4GZC9) - Sec-independent protein translocase protein TatCt - Haloferax volcanii (strain ATCC 29605 / DSM 3757 / JCM 8879 / NBRC 14742 / NCIMB 2012 / VKM B-1768 / DS2) (Halobacterium volcanii) - 14 TMS - Cell membrane / Multi-pass membrane protein

2.A.64.1.8  Twin arginine Sec-independeent protein translocase, TatA/TatC, of 54 aas with one TMS (SecA) and of 251 aas and 5 TMSs (SecC). The Tat system has been reported in some mitochondria, and presumable, it is related to this one from an alpha-proteobacterium.
Example: Bacteria Pseudomonadota TatAC of Rickettsia prowazekii
Substrates: protein
Proteins: tatC (Q9ZCG6) - Sec-independent protein translocase protein TatC - Rickettsia prowazekii (strain Madrid E) - 5 TMS - Cell inner membrane / Multi-pass membrane protein; tatA (Q9ZCJ1) - Sec-independent protein translocase protein TatA - Rickettsia prowazekii (strain Madrid E) - 1 TMS

2.A.64.2.1  The chloroplast Tat translocase (cpTatC/Hcf106/Tha4) (Gérard and Cline, 2007). The precursor mature domain of the substrate protein interacts directly with Tha4 (Pal et al. 2012). Hcf106 is predicted to contain a single amino terminal transmembrane domain followed by a Pro-Gly hinge, a predicted amphipathic alpha-helix (APH), and a loosely structured carboxy terminus. The amphipathic α-helix interacts with the bilayer (Zhang et al., 2013a; Zhang et al. 2013b). TatA has structural plasticity and a capability to adapt to local environments (Pettersson et al. 2018).
Example: cpTatC/Hcf106/Tha4 of Arabidopsis thaliana cpTatC (TatC or MttB family; APG2; albino and pale green 2; 340 aas) (Q9SJV5) Hcf106 (TatA or MttA family; 260 aas) (Q9XH75) Tha4 (TatA or MttA family; 147 aas) (Q9LKU2) [Plant chloroplasts]
Substrates: protein polypeptide chain
Proteins: TATA (Q9LKU2) - Sec-independent protein translocase protein TATA, chloroplastic - Arabidopsis thaliana (Mouse-ear cress) - 1 TMS - Cell membrane / Multi-pass membrane protein; TATC (Q9SJV5) - Sec-independent protein translocase protein TATC, chloroplastic - Arabidopsis thaliana (Mouse-ear cress) - 6 TMS - Cell membrane / Multi-pass membrane protein; TATB (Q9XH75) - Sec-independent protein translocase protein TATB, chloroplastic - Arabidopsis thaliana (Mouse-ear cress) - 1 TMS - Cell membrane / Multi-pass membrane protein
PMIDs: 10617197, 12093376, 11526245, 11130714, 10718197
Pfam: PF00902, PF02416

2.A.64.2.2  Sec-independent protein translocase, TatABC (Widdick et al. 2006).
Example: TatA (Q9RJ68) TatB (Q9FBK8) TatC (Q9RJ69) [Actinobacteria, Sec-independent protein translocase protein TatACB of Streptomyces coelicolor]
Substrates: protein polypeptide chain
Proteins: Q9RJ69 - Sec-independent protein translocase protein TatC - Streptomyces coelicolor (strain ATCC BAA-471 / A3(2) / M145) - 6 TMS - Cell membrane / Multi-pass membrane protein; tatB (Q9FBK8) - Sec-independent protein translocase protein TatB - Streptomyces coelicolor (strain ATCC BAA-471 / A3(2) / M145) - 1 TMS - Cell membrane / Single-pass membrane protein; tatA (Q9RJ68) - Sec-independent protein translocase protein TatA - Streptomyces coelicolor (strain ATCC BAA-471 / A3(2) / M145) - 1 TMS

2.A.64.3.1  TatAd/Cd translocase (Jongbloed et al., 2004). The intrinsic ability of TatA to flip out of the membrane core may play a role in its membrane-destabilizing effect during Tat-dependent translocation (Stockwald et al. 2022).
Example: TatAd/Cd of Bacillus subtilis TatAd (70 aas; O31467) TatCd (245 aas; P42252) [Firmicutes]
Substrates: protein polypeptide chain
Proteins: tatAd (O31467) - Sec-independent protein translocase protein TatAd - Bacillus subtilis (strain 168); tatC1 (P42252) - Sec-independent protein translocase protein TatCd - Bacillus subtilis (strain 168)
Structures: 2L16
PMIDs: 9384377, 19383706, 11007775, 12867413, 15554971, 16678787, 16698798, 7704254, 1353026
Pfam: PF02416, PF00902

2.A.64.3.2  TatAy/Cy translocase (Jongbloed et al., 2004)
Example: TatAy/Cy of Bacillus subtilis TatAy (57 aas; O05522) TatCy (254 aas; O05523) [Firmicutes]
Substrates: protein polypeptide chain
Proteins: tatAy (O05522) - Sec-independent protein translocase protein TatAy - Bacillus subtilis (strain 168) - 1 TMS - Cell membrane / Single-pass membrane protein; tatC2 (O05523) - Sec-independent protein translocase protein TatCy - Bacillus subtilis (strain 168) - 6 TMS - Cell membrane / Multi-pass membrane protein
PMIDs: 9202461, 9384377, 11007775, 15554971
Pfam: PF02416, PF00902

2.A.64.4.1  Twin arginine (TatA0 (90 aas, 1 TMS)/TatC (441 aas, 6 TMSs with a hydrophilic N-terminal domain) protein translocase (Dilks et al. 2005; Giménez et al. 2007; Szabo and Pohlschroder 2012; Ghosh et al. 2019).
Example: Twin arginine translocase, TatAC0 of Haloferax volcanii TatA0 (D4GVK4) TatC0 (D4GZD0) [Archaea]
Substrates: protein polypeptide chain

2.A.64.5.1  Twin Arginine (TatAt (91 aas and 1 TMS)/TatCt (718 aas and 14 TMSs) protein translocase (Dilks et al. 2005; Giménez et al. 2007; Szabo and Pohlschroder 2012; Ghosh et al. 2019). The Tat system exports almost the entire secretome in many haloarchaea including this one (Ghosh et al. 2019).
Example: Tat system, TatACt of Haloferax volcanii TatAt (91aas) (D4GWC8) TatCt (718aas; duplicated with 6 + 2 +6 = 14 putative TMSs) (D4GWC9) [Archaea]
Substrates: protein polypeptide chain

2.A.64.6.1  A Tat system, TatC of 365 aas and 6 TMSs, and a potential TatB of 71 aas and 1 TMS.
Example: Tat (TatBC) system of Candidatus Saccharibacteria bacterium
Substrates: protein
Proteins: AKM80423 - AKM80423.1 Sec-independent protein translocase subunit TatC, sec-independent protein translocase protein TatC - Candidatus Saccharibacteria bacterium GW2011_GWC2_44_17 - 6 TMS; AKM80422 - AKM80422.1 hypothetical protein UW38_C0001G0574 - Candidatus Saccharibacteria bacterium GW2011_GWC2_44_17 - 1 TMS

2.A.64.6.2  Tat (TatCB) system consisting of TatC (238 aas and 5 or 6 TMSs) and TatB (73 aas and 1 TMS).
Example: TatBC of Candidatus Saccharibacteria bacterium
Proteins: OGL22325 - OGL22325.1 hypothetical protein A2707_03290 - Candidatus Saccharibacteria bacterium RIFCSPHIGHO2_01_FULL_45_15 - 5 TMS; OGL22324 - OGL22324.1 hypothetical protein A2707_03285 - Candidatus Saccharibacteria bacterium RIFCSPHIGHO2_01_FULL_45_15 - 1 TMS

2.A.64.6.3  Tat system consisting of TatC (355 aas and 5 or 6 TMSs) and putative TatB (62 aas and 1 TMS). The tat genes are flanked by a sortase gene (WP_104944876) and a groL chaparone protein-encoding gene (WP_104944880).
Example: TatBC of Candidatus Saccharibacteria bacterium
Proteins: WP_104944878 - WP_104944878.1 preprotein translocase subunit TatC - Candidatus Saccharibacteria bacterium YM_S32_TM7_50_20 - 6 TMS; WP_104944879 - WP_104944879.1 hypothetical protein - Candidatus Saccharibacteria bacterium YM_S32_TM7_50_20 - 1 TMS

2.A.64.7.1  
Substrates: protein